Succinatesemialdehyde-thiamindiphosphateanion (cpd03450) in ModelSEED biochemistry

formula C16H22N4O10P2S, charge -2, mass 524.0

Synonyms: Succinate semialdehyde-thiamin diphosphate anion; succinate-semialdehyde-thiamin PPi; succinate-semialdehyde-thiamin pyrophosphate; succinate-semialdehyde-thiamine PPi; succinate-semialdehyde-thiamine pyrophosphate

BiGG ssaltpp

Formed in:
- 2-Oxoglutarate + TPP + H+ <=> CO2 + Succinatesemialdehyde-thiamindiphosphateanion (rxn00442, EC 4.1.1.71)
Consumed in:
- Isochorismate + Succinatesemialdehyde-thiamindiphosphateanion <=> Pyruvate + TPP + SHCHC (rxn03398)